ModelSEED biochemistry: compounds

alpha-D-Galp-(1->4)-beta-D-Galp-(1->4)-D-Glcp (cpd35396): formula C18H32O16, charge 0, mass 504.441; SMILES OC[C@H]1O[C@H](O[C@@H]2[C@H](O)[C@@H](O)[C@H](O[C@H]3[C@H](O)[C@@H](O)C(O)O[C@@H]3CO)O[C@@H]2CO)[C@H](O)[C@@H](O)[C@H]1O; InChIKey FYGDTMLNYKFZSV-ANKSBSNASA-N; synonyms alpha-D-galactopyranosyl-(1->4)-beta-D-galactopyranosyl-(1->4)-D-glucopyranose; globotriose; MetaCyc CPD-19199; reaction: LACT + Alpha-D-Galactosides <=> Alcohols + alpha-D-Galp-(1->4)-beta-D-Galp-(1->4)-D-Glcp (rxn45761)
4-amino-3-methoxybenzoate (cpd35397): formula C8H8NO3, charge -1, mass 166.156; SMILES COc1cc(C(=O)[O-])ccc1N; InChIKey JNFGLYJROFAOQP-UHFFFAOYSA-M; synonyms 4-amino-3-methoxybenzoic acid; MetaCyc CPD-15216; reaction: all-trans-Hexaprenyl diphosphate + 4-amino-3-methoxybenzoate => PPi + 3-hexaprenyl-4-amino-5-methoxybenzoate (rxn46729)
(1S,2R)-tranylcypromine (cpd35398): formula C9H12N, charge 1, mass 133.193; SMILES [NH3+][C@H]1C[C@@H]1c1ccccc1; InChIKey AELCINSCMGFISI-BDAKNGLRSA-O; MetaCyc CPD-17679
(2S,3S)-2,3,4-trihydroxybutanoate (cpd35399): formula C4H7O5, charge -1, mass 135.096; SMILES O=C([O-])[C@@H](O)[C@@H](O)CO; InChIKey JPIJQSOTBSSVTP-HRFVKAFMSA-M; synonyms L-erythronate; MetaCyc CPD-20046
quercetin 3-O-(3"-O-p-coumaroyl, 6"-O-feruloyl)-glucoside (cpd35402): formula C40H33O17, charge -1, mass 786.698; SMILES COc1cc(/C=C/C(=O)OC[C@H]2O[C@@H](Oc3c(-c4ccc(O)c(O)c4)oc4cc([O-])cc(O)c4c3=O)[C@H](O)[C@@H](OC(=O)/C=C/c3ccc(O)cc3)[C@@H]2O)ccc1O; InChIKey YFLJCBXRRGLLPD-ITZXOWKKSA-M; synonyms quercetin 3-O-(3"-O-4-coumaroyl, 6"-O-feruloyl)-glucoside; MetaCyc CPD-14986; reaction: 4-Coumaroyl-CoA + quercetin 3-O-(6"-O-feruloyl)-glucoside <=> CoA + quercetin 3-O-(3"-O-p-coumaroyl, 6"-O-feruloyl)-glucoside (rxn45392)
1-octanesulfonate (cpd35403): formula C8H17O3S, charge -1, mass 193.28; SMILES CCCCCCCCS(=O)(=O)[O-]; InChIKey WLGDAKIJYPIYLR-UHFFFAOYSA-M; synonyms octane-1-sulfonate; octanesulfonic acid; MetaCyc CPD0-2547
polymyxin B6 (cpd35408): formula C56H103N16O14, charge 5, mass 1224.528; SMILES CC[C@@H](C)CCC(O)CC(=O)N[C@@H](CC[NH3+])C(=O)N[C@H](C(=O)N[C@@H](CC[NH3+])C(=O)N[C@H]1CCNC(=O)[C@H]([C@@H](C)O)NC(=O)[C@H](CC[NH3+])NC(=O)[C@H](CC[NH3+])NC(=O)[C@H](CC(C)C)NC(=O)[C@@H](Cc2ccccc2)NC(=O)[C@H](CC[NH3+])NC1=O)[C@@H](C)O; InChIKey VXKUKGSGMZZTDI-JHFUZREUSA-S; MetaCyc CPD-20062
norprodigiosin (cpd35409): formula C19H23N3O, charge 0, mass 309.41; SMILES CCCCCC1=C/C(=C/c2[nH]c(-c3ccc[nH]3)cc2O)N=C1C; InChIKey HTGIZTBAHPGBKW-PTNGSMBKSA-N; MetaCyc CPD-16993; reaction: ATP + 4-hydroxy-2,2'-bipyrrole-5-carbaldehyde + 2-methyl-3-pentyl-1H-pyrrole <=> ADP + Phosphate + H+ + norprodigiosin (rxn44714)
3-dimethylamino-3,6-dideoxy-alpha-D-galactopyranose (cpd35410): formula C8H18NO4, charge 1, mass 192.234; SMILES C[C@H]1OC(O)[C@H](O)[C@@H]([NH+](C)C)[C@H]1O; InChIKey DIOQKPOBSJVSJS-XLSKCSLXSA-O; synonyms D-ravidosamine; MetaCyc CPD-18163
WAF-1 (cpd35412): formula C20H34O2, charge 0, mass 306.487; SMILES CC(/C=C/[C@@H]1[C@@]2(C)CCCC(C)(C)[C@@H]2CC[C@@]1(C)O)=C\CO; InChIKey AFWRJOYNLMVZQO-GMFATLNBSA-N; MetaCyc CPD-19175
isorhamnetin 3-O-(3"-O-p-coumaroyl, 6"-O-feruloyl)-glucoside (cpd35416): formula C41H35O17, charge -1, mass 800.725; SMILES COc1cc(/C=C/C(=O)OC[C@H]2O[C@@H](Oc3c(-c4ccc(O)c(OC)c4)oc4cc([O-])cc(O)c4c3=O)[C@H](O)[C@@H](OC(=O)/C=C/c3ccc(O)cc3)[C@@H]2O)ccc1O; InChIKey MECAFZQCMAEWNI-NZTQYLCGSA-M; synonyms isorhamnetin 3-O-(3"-O-4-coumaroyl, 6"-O-feruloyl)-glucoside; MetaCyc CPD-14985; reaction: 4-Coumaroyl-CoA + isorhamnetin 3-O-(6"-O-feruloyl)-glucoside <=> CoA + isorhamnetin 3-O-(3"-O-p-coumaroyl, 6"-O-feruloyl)-glucoside (rxn40854)
(9Z)-octadec-9-ene-1,18-diol (cpd35417): formula C18H36O2, charge 0, mass 284.481; SMILES OCCCCCCCC/C=C\CCCCCCCCO; InChIKey XUSRQFSIUJWCKT-UPHRSURJSA-N; MetaCyc CPD-17644; reaction: 2 NADPH + 2 H+ + (9Z)-18-hydroxyoctadec-9-enoyl-CoA <=> 2 NADP + CoA + (9Z)-octadec-9-ene-1,18-diol (rxn44841)
illudalate (cpd35418): formula C15H16O5, charge 0, mass 276.288; SMILES CC1(C)Cc2c(O)c(C=O)c3c(c2C1)C(=O)OC(O)C3; InChIKey BDEDPKFUFGCVCJ-UHFFFAOYSA-N; synonyms illudalic acid; MetaCyc CPD-20155
2,3-dihydroxy-4-toluate (cpd35419): formula C8H7O4, charge -1, mass 167.141; SMILES Cc1ccc(C(=O)[O-])c(O)c1O; InChIKey UWYHEGBHZPUZEE-UHFFFAOYSA-M; synonyms 2,3-dihydroxy-4-toluenecarboxylate; 2,3-dihydroxy-p-toluate; MetaCyc CPD-19404; reaction: O2 + 2,3-dihydroxy-4-toluate => H+ + 2-hydroxy-3-carboxy-6-oxo-hepta-2,4-dienoate (rxn40545)
(1R,4R,5S)-(-)-guaia-6,10(14)-diene (cpd35421): formula C15H24, charge 0, mass 204.355; SMILES C=C1CCC(C(C)C)=C[C@@H]2[C@H](C)CC[C@@H]12; InChIKey QCESRPKOTSPFAU-VHDGCEQUSA-N; synonyms (-)-guaia-6,10(14)-diene; (1R,3aR,8aS)-1-methyl-4-methylidene-7-(propan-2-yl)-1,2,3,3a,4,5,6,8a-octahydroazulene; MetaCyc CPD-20085; ChEBI 137563; reaction: Farnesyldiphosphate => PPi + (1R,4R,5S)-(-)-guaia-6,10(14)-diene (rxn47671)
vibrioferrin (cpd35425): formula C16H19N2O12, charge -3, mass 431.332; SMILES C[C@@H](C(=O)NCCOC(=O)CC(O)(CC(=O)[O-])C(=O)[O-])N1C(=O)CCC1(O)C(=O)[O-]; InChIKey IGQXNKDXMPSELX-NQONWWECSA-K; MetaCyc CPD-21024
(2R,3S,4R)-2,3,5-trihydroxy-4-methoxy-5-methylhexanal (cpd35426): formula C8H16O5, charge 0, mass 192.211; SMILES CO[C@@H]1[C@@H](O)[C@@H](O)C(O)OC1(C)C; InChIKey JHZJVBXDHGYVLJ-CUWOBHIPSA-N; synonyms L-noviose; MetaCyc CPD-18512
8-geranylesculetin (cpd35429): formula C19H22O4, charge 0, mass 314.38; SMILES CC(C)=CCC/C(C)=C/Cc1c(O)c(O)cc2ccc(=O)oc12; InChIKey UFGRMMQWQBIHJB-NTUHNPAUSA-N; synonyms 8-[(2E)-3,7-dimethylocta-2,6-dien-1-yl]-6,7-dihydroxy-2H-1-benzopyran-2-one; 8-geranyl-6,7-dihydroxycoumarin; MetaCyc CPD-19823; ChEBI 134359; reaction: Geranyldiphosphate + Esculetin => PPi + 8-geranylesculetin (rxn44712)
core oligosaccharide (E. coli R4 core type) (cpd35430): formula C67H110NO63P2, charge -5, mass 1999.522; SMILES [NH3+][C@H]1[C@@H](O[C@H]2[C@@H](O)[C@@H](CO)O[C@H](O[C@@H]3[C@@H](O)[C@@H](O[C@@H]4[C@H](O)[C@H](O[C@@H]5[C@H](O)[C@@H](O[C@H]6[C@@H]([C@H](O)CO)O[C@@](O)(C(=O)[O-])C[C@H]6O[C@]6(C(=O)[O-])C[C@@H](O)[C@@H](O)[C@@H]([C@H](O)CO)O6)O[C@H]([C@@H](O)CO)[C@H]5OP(=O)([O-])[O-])O[C@H]([C@H](O)CO[C@H]5O[C@H]([C@@H](O)CO)[C@@H](O)[C@H](O)[C@@H]5O)[C@H]4OP(=O)([O-])[O-])O[C@H](CO)[C@H]3O)[C@@H]2O[C@H]2O[C@H](CO)[C@@H](O)[C@H](O)[C@H]2O[C@H]2O[C@H](CO)[C@@H](O)[C@H](O)[C@H]2O)O[C@H](CO)[C@@H](O)[C@@H]1O; InChIKey ZQJAAPGRJFKDNP-ZSNCANAASA-I; MetaCyc CPD-21364
2-cis-geranylfarnesol (cpd35431): formula C25H42O, charge 0, mass 358.606; SMILES CC(C)=CCC/C(C)=C/CC/C(C)=C/CC/C(C)=C/CC/C(C)=C\CO; InChIKey YHTCXUSSQJMLQD-FBKZNXDGSA-N; synonyms (2Z,6E,10E,14E)-geranylfarnesol; 2Z-geranylfarnesol; MetaCyc CPD-16974; ChEBI 167139; reaction: 2-cis-geranylfarnesol => 18-episcalar-17(25)-en-19-ol (rxn43859)
1-methylcyclopropene (cpd35433): formula C4H6, charge 0, mass 54.091; SMILES CC1=CC1; InChIKey SHDPRTQPPWIEJG-UHFFFAOYSA-N; MetaCyc CPD-18751
2-[({[4-({1-[5-(4-methoxyphenyl)-1,3,4-oxadiazole-2-yl}oxy)phenyl]methyl}(methyl)amino)methyl]-2-methylpropane-1,3-diol (cpd35435): formula C26H33N4O6, charge 1, mass 496.562; SMILES COc1ccc(-c2nnc(C(=O)N3CC(Oc4ccc(C[NH+](C)CC(C)(CO)CO)cc4)C3)o2)cc1; InChIKey KTBZWSISTUSEHF-UHFFFAOYSA-O; MetaCyc CPD-20887; reaction: 2-[({[4-({1-[5-(4-methoxyphenyl)-1,3,4-oxadiazole-2-yl}oxy)phenyl]methyl}(methyl)amino)methyl]-2-methylpropane-1,3-diol => H2O + {[4-({1-[5-(4-methoxyphenyl)-1,3,4-oxadiazole-2-carbonyl]azetidin-3-yl}oxy)phenyl]methyl}(methyl)[(3-methyloxetan-3-yl)methyl]amine (rxn40869)
isovitexin 7-O-xylosyl 2''-O-arabinoside (cpd35436): formula C31H35O18, charge -1, mass 696.615; SMILES O=c1cc(-c2ccc(O)cc2)oc2cc(O[C@@H]3OC[C@@H](O)[C@H](O)[C@H]3O)c([C@@H]3O[C@H](CO)[C@@H](O)[C@H](O)[C@H]3O[C@@H]3CO[C@@H](O)[C@@H](O)[C@@H]3O)c([O-])c12; InChIKey KXEJPZRMKAZJDD-APHCOPKYSA-M; MetaCyc CPD-18157; reaction: isovitexin-7-O-xyloside + UDP-L-ARABINOSE <=> UDP + H+ + isovitexin 7-O-xylosyl 2''-O-arabinoside (rxn45426)
acetyl-ADP-ribose (cpd35437): formula C17H23N5O15P2, charge -2, mass 599.341; SMILES CC(=O)O[C@H]1O[C@H](COP(=O)([O-])OP(=O)([O-])OC[C@H]2O[C@@H](n3cnc4c(N)ncnc43)[C@H](O)[C@@H]2O)[C@@H](O)[C@H]1O; InChIKey IJOUKWCBVUMMCR-DLFWLGJNSA-L; synonyms 1''-O-acetyl-ADP-alpha-D-ribose; MetaCyc ACETYL-ADP-RIBOSE; ChEBI 142511; reaction: H2O + acetyl-ADP-ribose => Acetate + H+ + ADPribose (rxn54411)
5-(methylamino)-2-phenyl-4-[3-(trifluoromethyl)phenyl]furan-3-one (cpd35441): formula C18H14F3NO2, charge 0, mass 333.309; SMILES CNc1oc(-c2ccccc2)c(O)c1-c1cccc(C(F)(F)F)c1; InChIKey LXUQNVQZFJLROQ-UHFFFAOYSA-N; synonyms flurtamone; MetaCyc CPD-21307
2-norbornanamine (cpd35443): formula C7H14N, charge 1, mass 112.194; SMILES [NH3+]C1CC2CCC1C2; InChIKey JEPPYVOSGKWVSJ-UHFFFAOYSA-O; synonyms bicyclo(2.2.1)heptan-2-amine; exo-2-aminonorbornane; MetaCyc CPD-19536
C100 dolichol (cpd35444): formula C100H164O, charge 0, mass 1382.395; SMILES CC(C)=CCC/C(C)=C/CC/C(C)=C/CC/C(C)=C\CC/C(C)=C\CC/C(C)=C\CC/C(C)=C\CC/C(C)=C\CC/C(C)=C\CC/C(C)=C\CC/C(C)=C\CC/C(C)=C\CC/C(C)=C\CC/C(C)=C\CC/C(C)=C\CC/C(C)=C\CC/C(C)=C\CC/C(C)=C\CC/C(C)=C\CCC(C)CCO; InChIKey KEVPZUBEAUSPNJ-MUXRWCLXSA-N; synonyms dolichol-20; MetaCyc CPD-17836
phosphatidylglycerol (1-palmitoyl, 2-cis-vaccenoyl) (cpd35445): formula C40H76O10P, charge -1, mass 748.008; SMILES CCCCCC/C=C\CCCCCCCCCC(=O)O[C@H](COC(=O)CCCCCCCCCCCCCCC)COP(=O)([O-])OC[C@@H](O)CO; InChIKey ADYWCMPUNIVOEA-GPJPVTGXSA-M; MetaCyc CPD-18362
1,3,4-butanetriol (cpd35447): formula C4H10O3, charge 0, mass 106.121; SMILES OCCC(O)CO; InChIKey ARXKVVRQIIOZGF-UHFFFAOYSA-N; synonyms 2-deoxyerythritol; MetaCyc CPD-16716; reaction: NADP + 1,3,4-butanetriol <=> NADPH + H+ + (3R)-3,4-dihydroxybutanal (rxn47667)
(2Z,4E)-4-amino-6-oxohepta-2,4-dienedioate (cpd35451): formula C7H5NO5, charge -2, mass 184.128; SMILES NC(/C=C\C(=O)[O-])=C/C(=O)C(=O)[O-]; InChIKey SGUXCHHLXDUUHD-BXTBVDPRSA-L; MetaCyc CPD-21050; ChEBI 141047; reaction: O2 + 5-aminosalicylate => H+ + (2Z,4E)-4-amino-6-oxohepta-2,4-dienedioate (rxn43702)
SMA93 (cpd35452): formula C18H14O7, charge 0, mass 342.304; SMILES Cc1cc(O)cc(O)c1C(=O)Cc1cc2cc(O)cc(O)c2c(=O)o1; InChIKey DKXXSCXXPYENDD-UHFFFAOYSA-N; synonyms bikisocoumarin; MetaCyc CPD-18257; reaction: H+ + CPD-18266 <=> ACP + SMA93 (rxn47496)
15',6-diapocarotene-12',6-dial (cpd35453): formula C12H14O2, charge 0, mass 190.241; SMILES CC(/C=C/C=C(C)/C=C/C=O)=C\C=O; InChIKey LGFFCPZQMLXZTF-UJLQCQQBSA-N; MetaCyc CPD-21158
N-acetylblasticidin S (cpd35456): formula C19H28N8O6, charge 0, mass 464.48; SMILES CC(=O)N[C@@H](CCN(C)C(N)=[NH2+])CC(=O)N[C@H]1C=C[C@H](n2ccc(N)nc2=O)O[C@@H]1C(=O)[O-]; InChIKey KKMQGSAQSNGBOY-RKLWJJNISA-N; MetaCyc CPD-17173; reaction: Acetyl-CoA + Blasticidin S <=> CoA + H+ + N-acetylblasticidin S (rxn47463)
(2R)-(+)-2,5-dimethyl-4-hydroxy-3(2H)-furanone (cpd35457): formula C6H8O3, charge 0, mass 128.127; SMILES CC1=C(O)C(=O)[C@@H](C)O1; InChIKey INAXVXBDKKUCGI-GSVOUGTGSA-N; synonyms (2R)-(+)-4-hydroxy-2,5-dimethyl-3(2H)-furanone; (2R)-(+)-4-hydroxy-2,5-dimethylfuran-3-one; (2R)-(+)-furaneol; (R)-(+)-HDMF; pineapple ketone; strawberry furanone; MetaCyc CPD-20129
5-amino-4a-methyl-1,2,3,4,4a,4b,7,8,8a,8b-decahydro-1,3,6,8-tetraazabiphenylene-2,4,7-trione (cpd35458): formula C9H11N5O3, charge 0, mass 237.218; SMILES CC12C(=O)NC(=O)NC1C1C(=N)NC(=O)NC12; InChIKey UOEANQNOUDODJY-UHFFFAOYSA-N; synonyms cyclobutane-cytosine-thymine; cytosine-thymine cycloadduct; cytosine-thymine dimer; MetaCyc CPD-20486; reaction: 2 H2O + DNA-deoxycytidine-thymidine-dimer <=> 2 DNA-containing-a-Apyrimidinic-Sites + 5-amino-4a-methyl-1,2,3,4,4a,4b,7,8,8a,8b-decahydro-1,3,6,8-tetraazabiphenylene-2,4,7-trione (rxn43638)
1-(2,4-dihydroxy-3-methylphenyl)ethanone (cpd35460): formula C9H10O3, charge 0, mass 166.176; SMILES CC(=O)c1ccc(O)c(C)c1O; InChIKey KMTLZBUHQPQFAV-UHFFFAOYSA-N; MetaCyc CPD-18149
 (cpd35462): MetaCyc GLYCO-CT-SULFATE